RFC4 (SGD:S000005454)
Organism: Saccharomyces cerevisiae S288C
Type: Gene Ontology causal activity model

Annotated activities:
- RFC4 acts in sister chromatid cohesion [PMID 11389843]
- RFC4 acts in leading strand elongation [PMID 1346062]
Other statements:
- RFC4 (contributes to DNA clamp loader activity) [PMID 12604797]
- RFC4 (located in cytosol) [PMID 22932476]
- RFC4 (located in nucleus) [PMID 22932476]
- RFC4 (part of Ctf18 RFC-like complex) [PMID 11389843]
- RFC4 (part of DNA replication factor C complex) [PMID 8063832]
- RFC4 (part of Elg1 RFC-like complex) [PMID 12909721]
- RFC4 (part of Rad17 RFC-like complex) [PMID 12604797]